RHEA:72375: iodide(in) + hydrogencarbonate(out) = iodide(out) + hydrogencarbonate(in)

Left side:
- iodide (inside): CHEBI:16382; formula I, charge -1; SMILES [I-]
- hydrogencarbonate (outside): CHEBI:17544; formula CHO3, charge -1; SMILES O=C([O-])O
Right side:
- iodide (outside): CHEBI:16382; formula I, charge -1; SMILES [I-]
- hydrogencarbonate (inside): CHEBI:17544; formula CHO3, charge -1; SMILES O=C([O-])O
Reaction SMILES (left to right): [I-].O=C([O-])O>>[I-].O=C([O-])O
Status: approved, transport across a membrane, chemically balanced.

Enzymes curated in Swiss-Prot (3 proteins, 3 organisms):
- Mus musculus (Mouse): Slc26a4, Pendrin (Q9R155; experimental; PMID:18565999)
- Homo sapiens (Human): SLC26A4, Pendrin (O43511; by similarity)
- Rattus norvegicus (Rat): Slc26a4, Pendrin (Q9R154; by similarity)

Literature: PMID:18565999
